cytidine kinase
Rhea reaction RHEA:28162

Enzyme classification: EC 2.7.1.213, cytidine kinase; EC 2.7.1.48, uridine/cytidine kinase
Equation: cytidine + GTP = CMP + GDP + H(+)
Left side:
- cytidine: CHEBI:17562; formula C9H13N3O5, charge 0; SMILES Nc1ccn([C@@H]2O[C@H](CO)[C@@H](O)[C@H]2O)c(=O)n1
- GTP [GTP(4−)]: CHEBI:37565; formula C10H12N5O14P3, charge -4; SMILES Nc1nc2c(ncn2[C@@H]2O[C@H](COP(=O)([O-])OP(=O)([O-])OP(=O)([O-])[O-])[C@@H](O)[C@H]2O)c(=O)[nH]1
Right side:
- CMP [cytidine 5'-monophosphate(2−)]: CHEBI:60377; formula C9H12N3O8P, charge -2; SMILES Nc1ccn([C@@H]2O[C@H](COP(=O)([O-])[O-])[C@@H](O)[C@H]2O)c(=O)n1
- GDP [GDP(3−)]: CHEBI:58189; formula C10H12N5O11P2, charge -3; SMILES Nc1nc2c(ncn2[C@@H]2O[C@H](COP(=O)([O-])OP(=O)([O-])[O-])[C@@H](O)[C@H]2O)c(=O)[nH]1
- H(+) [hydron]: CHEBI:15378; formula H, charge 1; SMILES [H+]
Reaction SMILES (left to right): NC1=NC(=O)N([C@@H]2O[C@H](CO)[C@@H](O)[C@H]2O)C=C1.NC1=NC2=C(N=CN2[C@@H]2O[C@H](COP(=O)([O-])OP(=O)([O-])OP(=O)([O-])[O-])[C@@H](O)[C@H]2O)C(=O)N1>>NC1=NC(=O)N([C@@H]2O[C@H](COP(=O)([O-])[O-])[C@@H](O)[C@H]2O)C=C1.NC1=NC2=C(N=CN2[C@@H]2O[C@H](COP(=O)([O-])OP(=O)([O-])[O-])[C@@H](O)[C@H]2O)C(=O)N1.[H+]
Status: approved, chemically balanced.
Cross-references: EcoCyc CYTIDINEKIN-RXN; MetaCyc CYTIDINEKIN-RXN; KEGG R00517

Literature: PMID:211379
